Candidate Homo sapiens genes, from OCR of the figure and alias matching: OTULIN, IRF6, IL18, IL6, TNF, TNFSF11

Caption: Pathogenesis of periodontitis. Subgingival microbiome dysbiosis increases the population of periodontitis-associated bacteria recruiting inflammatory cells that produce ROS and inflammatory cytokines to counteract the infection. LPS produced by gram-negative bacteria further increases ROS production and inflammation activating nuclear factor kappa-light-chain-enhancer of activated B cells (NF-kB) pathway that increases the secretion of IL-6, IL-1β and TNF-α by T-cells, B-cells, macrophages and neutrophils causing chronic inflammation. The inflammatory environment also increases RANKL expression favoring osteoclastogenesis. Additionally, connective tissue degradation due to increased metalloproteinases (MMPs) expression and alveolar bone resorption by osteoclasts occur
Paper: Effect of natural compounds on NRF2/KEAP1 signaling in periodontitis: a potential use to prevent age-related disorders. Giovanni Tossetta, et al. Mol Biol Rep. 2025 Jul 30;52(1). PMC12310809, F1
Pathway figure: Pathogenesis of periodontitis
